Organism: Homo sapiens

Regulation collected from pathway and interaction resources:
- RAB6A (Ras-related protein Rab-6A) activates (majority of sources) or inhibits [this gene product] [SIGNOR; PMID 25492866]
- RAB6B (Ras-related protein Rab-6B) activates (majority of sources) or inhibits [this gene product] [SIGNOR; PMID 25492866]
- RAB6C (Ras-related protein Rab-6C) activates (majority of sources) or inhibits [this gene product] [SIGNOR; PMID 25492866]
- FOXP3 (Forkhead box protein P3) regulates transcription of [this gene product] [HTRIdb; PMID 20554955]
- TP53 (Cellular tumor antigen p53) induces transcription of [this gene product] [HTRI, HTRIdb, DoRothEA confidence D; PMID 16980608]

Intercellular roles and location: intracellular, transmembrane

Target: VPS13B
Identifier: Q7Z7G8
Protein name: Intermembrane lipid transfer protein VPS13B